Possible Homo sapiens genes, matched automatically to the figure's text: ATP8A2, APRT, MFAP1, WDTC1, FGFR1

Caption: QFPDD treatment significantly regulated liver purine metabolism pathway in pneumonia mice. Metabolites involved in aminoacyl-tRNA biosynthesis (A) and other pathways (arginine biosynthesis, glutathione metabolism, alanine, aspartate and glutamate metabolism, arginine and proline metabolism, d-Glutamine and d-glutamate metabolism, TCA cycle, and beta-Alanine metabolism) (B) were significantly altered in the Model group (n = 8), and QFPDD treatment regulated purine metabolism related metabolites (C). * p < 0.05, ** p < 0.01 compared with Con group. #p < 0.05, ##p<0.01 compared with Model group, based on Student's t-test. Blue arrows imply significant downregulation while red arrows imply significant upregulation in the Model group, compared to the Con group. Results are presented as means ± SEM.
Paper: Integrated hepatic single-cell RNA sequencing and untargeted metabolomics reveals the immune and metabolic modulation of Qing-Fei-Pai-Du decoction in mice with coronavirus-induced pneumonia. Saisai Tian, et al. Phytomedicine. 2022 Mar;97:153922-153922. PMC8720382, F7
Pathway figure: Integrated hepatic single-cell RNA sequencing and untargeted metabolomics reveals the immune and metabolic modulation of Qing-Fei-Pai-Du decoction in mice with coronavirus-induced pneumonia
